Organism: Homo sapiens

Receptors in cell-cell communication lists:
AREG (Amphiregulin): listed by Baccin 2019 (via LIANA), OmniPath ligrecextra; most lists have ligand and receptor the other way round
EGF (Pro-epidermal growth factor): listed by Baccin 2019 (via LIANA), OmniPath ligrecextra; most lists have ligand and receptor the other way round; PMID 12093292
NRG2 (Pro-neuregulin-2, membrane-bound isoform): listed by HPMR (via LIANA); most lists have ligand and receptor the other way round

Ligand: ERBB3
Protein name: Receptor tyrosine-protein kinase erbB-3